Organism: Candida albicans (strain SC5314 / ATCC MYA-2876) (Yeast)

Sub-pathway: D-glyceraldehyde 3-phosphate and glycerone phosphate from D-glucose
Step 1 of 4: N-acetylglucosamine kinase 1, gene HXK1 (CAALFM_C604580WA), UniProt Q59RW5, EC 2.7.1.59, 2.7.1.1
  N-acetyl-D-glucosamine + ATP => N-acetyl-D-glucosamine 6-phosphate + ADP + H(+) [RHEA:17417] PMID:11298769
  D-mannose + ATP => D-mannose 6-phosphate + ADP + H(+) [RHEA:11028] PMID:11298769
  D-glucose + ATP => D-glucose 6-phosphate + ADP + H(+) [RHEA:17825] PMID:11298769
  D-glucosamine + ATP => D-glucosamine 6-phosphate + ADP + H(+) [RHEA:10948] PMID:11298769
  Location: Cytoplasm. Nucleus. Mitochondrion
  Function: Component of the N-acetylglucosamine catabolic cascade that phosphorylates N-acetylglucosamine (GlcNAc), and allows the unique ability to utilise GlcNAc as carbon source. Converts GlcNAc to GlcNAc-6-P. Also able to phosphorylate glucose, glucosamine (GlcN), and mannose. Galactose, fructose, N-acetylmannosamine (ManNAc), mannosamine (ManN), galactosamine (GalN), and N-acetylgalactosamine (GalNAc) are not phosphorylated by HXK1. GlcNAc metabolism is closely associated with virulence and morphogenesis, and is involved in the cell wall synthesis. Acts both as a repressor and an activator of genes involved in maintaining cellular homeostasis. Contributes to white-opaque morphological transition and plays a role as a filamentation repressor.
  Evidence for the pathway: curator inference (PMID:11298769)
Step 1 of 4: Hexokinase-2, gene HXK2 (CAALFM_CR04510WA), UniProt P83776, EC 2.7.1.1
  a D-hexose + ATP => a D-hexose 6-phosphate + ADP + H(+) [RHEA:22740]
  D-fructose + ATP => D-fructose 6-phosphate + ADP + H(+) [RHEA:16125]
  D-glucose + ATP = D-glucose 6-phosphate + ADP + H(+) [RHEA:17825]
  Location: Cytoplasm
  Evidence for the pathway: by similarity
Step 2 of 4: Glucose-6-phosphate isomerase, gene PGI1 (CAALFM_CR06340CA), UniProt P83780, EC 5.3.1.9, 5.1.3.-
  alpha-D-glucose 6-phosphate <=> beta-D-fructose 6-phosphate [RHEA:11816]
  alpha-D-glucose 6-phosphate <=> beta-D-glucose 6-phosphate [RHEA:16249]
  alpha-D-fructose 6-phosphate <=> beta-D-fructose 6-phosphate [RHEA:85579]
  alpha-D-mannose 6-phosphate <=> beta-D-mannose 6-phosphate [RHEA:85583]
  D-glucose 6-phosphate <=> D-mannose 6-phosphate [RHEA:85575]
  Location: Cytoplasm
  Evidence for the pathway: curator inference
Step 4 of 4: Fructose-bisphosphate aldolase, gene FBA1 (CAALFM_C401750CA), UniProt Q9URB4, EC 4.1.2.13
  beta-D-fructose 1,6-bisphosphate = D-glyceraldehyde 3-phosphate + dihydroxyacetone phosphate [RHEA:14729]
  Cofactors: Zn(2+)
  Location: Cytoplasm
  Function: Catalyzes the aldol condensation of dihydroxyacetone phosphate (DHAP or glycerone-phosphate) with glyceraldehyde 3-phosphate (G3P) to form fructose 1,6-bisphosphate (FBP) in gluconeogenesis and the reverse reaction in glycolysis.

Sub-pathway: D-glyceraldehyde 3-phosphate from glycerone phosphate
Step 1 of 1: Triosephosphate isomerase, gene TPI1 (CAALFM_C307440WA), UniProt Q9P940, EC 5.3.1.1
  D-glyceraldehyde 3-phosphate = dihydroxyacetone phosphate [RHEA:18585]
  Location: Cytoplasm

Sub-pathway: pyruvate from D-glyceraldehyde 3-phosphate
Step 2 of 5: Phosphoglycerate kinase, gene PGK1 (CAALFM_C600750CA), UniProt P46273, EC 2.7.2.3
  (2R)-3-phosphoglycerate + ATP = (2R)-3-phospho-glyceroyl phosphate + ADP [RHEA:14801]
  Cofactors: Mg(2+)
  Location: Cytoplasm. Secreted, cell wall. Mitochondrion
  Evidence for the pathway: by similarity
Step 3 of 5: Phosphoglycerate mutase, gene GPM1 (CAALFM_C203270WA), UniProt P82612, EC 5.4.2.11
  (2R)-2-phosphoglycerate = (2R)-3-phosphoglycerate [RHEA:15901]
  Location: Cytoplasm
Step 4 of 5: Enolase 1, gene ENO1 (CAALFM_C108500CA), UniProt P30575, EC 4.2.1.11
  (2R)-2-phosphoglycerate = phosphoenolpyruvate + H2O [RHEA:10164] PMID:1400228
  Cofactors: Mg(2+)
  Location: Cytoplasm
Step 5 of 5: Pyruvate kinase, gene CDC19 (CAALFM_C205460WA), UniProt P46614, EC 2.7.1.40
  pyruvate + ATP = phosphoenolpyruvate + ADP + H(+) [RHEA:18157]
  Cofactors: Mg(2+), K(+)
  Location: Cytoplasm

Pathway: glycolysis (carbohydrate degradation) in Candida albicans (strain SC5314 / ATCC MYA-2876) (Yeast).
